Fluoxetine
Cyprinus carpio, Comparative Toxicogenomics Database, MeSH D005473

Fluoxetine results in decreased expression of mRNA:
- IL11A, IL12A, IL12BA, IL1B, IL6, M17, RELA, TNFA, TNFB (PMID 28263824)

Fluoxetine results in increased expression of mRNA:
- IFNG1, IFNG1R, IFNPHI1, IL10 (PMID 28263824)

Interactions in context:
- [Amitriptyline co-treated with Fluoxetine co-treated with Mianserin] inhibits the reaction [Lipopolysaccharides results in increased expression of CXCL8B.1 mRNA] (PMID 28263824)
- Fluoxetine inhibits the reaction [Lipopolysaccharides results in increased expression of CXCL8B.1 mRNA] (PMID 28263824)
- [Amitriptyline co-treated with Fluoxetine co-treated with Mianserin] results in increased expression of IFNG1 mRNA (PMID 28263824)
- [Amitriptyline co-treated with Fluoxetine co-treated with Mianserin] inhibits the reaction [Lipopolysaccharides results in decreased expression of IFNG1R mRNA] (PMID 28263824)
- [Amitriptyline co-treated with Fluoxetine co-treated with Mianserin] results in increased expression of IFNG1R mRNA (PMID 28263824)
- Fluoxetine inhibits the reaction [Lipopolysaccharides results in decreased expression of IFNG1R mRNA] (PMID 28263824)
- [Amitriptyline co-treated with Fluoxetine co-treated with Mianserin] results in increased expression of IFNPHI1 mRNA (PMID 28263824)
- [Amitriptyline co-treated with Fluoxetine co-treated with Mianserin] results in increased expression of IL10 mRNA (PMID 28263824)
- [Lipopolysaccharides co-treated with [Amitriptyline co-treated with Fluoxetine co-treated with Mianserin]] results in increased expression of IL10 mRNA (PMID 28263824)
- [Lipopolysaccharides co-treated with Fluoxetine] results in increased expression of IL10 mRNA (PMID 28263824)
- pyrrolidine dithiocarbamic acid inhibits the reaction [[Amitriptyline co-treated with Fluoxetine co-treated with Mianserin] results in increased expression of IL10 mRNA] (PMID 28263824)
- pyrrolidine dithiocarbamic acid inhibits the reaction [Fluoxetine results in increased expression of IL10 mRNA] (PMID 28263824)
- [Amitriptyline co-treated with Fluoxetine co-treated with Mianserin] inhibits the reaction [Lipopolysaccharides results in increased expression of IL11A mRNA] (PMID 28263824)
- [Amitriptyline co-treated with Fluoxetine co-treated with Mianserin] results in decreased expression of IL11A mRNA (PMID 28263824)
- Fluoxetine inhibits the reaction [Lipopolysaccharides results in increased expression of IL11A mRNA] (PMID 28263824)
- pyrrolidine dithiocarbamic acid inhibits the reaction [Fluoxetine results in decreased expression of IL11A mRNA] (PMID 28263824)
- [Amitriptyline co-treated with Fluoxetine co-treated with Mianserin] inhibits the reaction [Lipopolysaccharides results in increased expression of IL12A mRNA] (PMID 28263824)
- [Amitriptyline co-treated with Fluoxetine co-treated with Mianserin] results in decreased expression of IL12A mRNA (PMID 28263824)
- Fluoxetine inhibits the reaction [Lipopolysaccharides results in increased expression of IL12A mRNA] (PMID 28263824)
- pyrrolidine dithiocarbamic acid inhibits the reaction [Fluoxetine results in decreased expression of IL12A mRNA] (PMID 28263824)
- [Amitriptyline co-treated with Fluoxetine co-treated with Mianserin] inhibits the reaction [Lipopolysaccharides results in increased expression of IL12BA mRNA] (PMID 28263824)
- [Amitriptyline co-treated with Fluoxetine co-treated with Mianserin] results in decreased expression of IL12BA mRNA (PMID 28263824)
- Fluoxetine inhibits the reaction [Lipopolysaccharides results in increased expression of IL12BA mRNA] (PMID 28263824)
- [Amitriptyline co-treated with Fluoxetine co-treated with Mianserin] inhibits the reaction [Lipopolysaccharides results in increased expression of IL1B mRNA] (PMID 28263824)
- [Amitriptyline co-treated with Fluoxetine co-treated with Mianserin] results in decreased expression of IL1B mRNA (PMID 28263824)
- Fluoxetine inhibits the reaction [Lipopolysaccharides results in increased expression of IL1B mRNA] (PMID 28263824)
- pyrrolidine dithiocarbamic acid inhibits the reaction [[Amitriptyline co-treated with Fluoxetine co-treated with Mianserin] results in decreased expression of IL1B mRNA] (PMID 28263824)
- pyrrolidine dithiocarbamic acid inhibits the reaction [Fluoxetine results in decreased expression of IL1B mRNA] (PMID 28263824)
- [Amitriptyline co-treated with Fluoxetine co-treated with Mianserin] inhibits the reaction [Lipopolysaccharides results in increased expression of IL6 mRNA] (PMID 28263824)
- [Amitriptyline co-treated with Fluoxetine co-treated with Mianserin] results in decreased expression of IL6 mRNA (PMID 28263824)
- Fluoxetine inhibits the reaction [Lipopolysaccharides results in increased expression of IL6 mRNA] (PMID 28263824)
- [Amitriptyline co-treated with Fluoxetine co-treated with Mianserin] inhibits the reaction [Lipopolysaccharides results in increased expression of M17 mRNA] (PMID 28263824)
- [Amitriptyline co-treated with Fluoxetine co-treated with Mianserin] results in decreased expression of M17 mRNA (PMID 28263824)
- Fluoxetine inhibits the reaction [Lipopolysaccharides results in increased expression of M17 mRNA] (PMID 28263824)
- pyrrolidine dithiocarbamic acid inhibits the reaction [[Amitriptyline co-treated with Fluoxetine co-treated with Mianserin] results in decreased expression of M17 mRNA] (PMID 28263824)
- [Amitriptyline co-treated with Fluoxetine co-treated with Mianserin] results in decreased expression of NOS2 protein (PMID 28263824)
- [Amitriptyline co-treated with Fluoxetine co-treated with Mianserin] results in decreased expression of RELA mRNA (PMID 28263824)
- [Amitriptyline co-treated with Fluoxetine co-treated with Mianserin] results in decreased expression of TNFA mRNA (PMID 28263824)
- pyrrolidine dithiocarbamic acid inhibits the reaction [[Amitriptyline co-treated with Fluoxetine co-treated with Mianserin] results in decreased expression of TNFA mRNA] (PMID 28263824)
- pyrrolidine dithiocarbamic acid inhibits the reaction [Fluoxetine results in decreased expression of TNFA mRNA] (PMID 28263824)
- [Amitriptyline co-treated with Fluoxetine co-treated with Mianserin] results in decreased expression of TNFB mRNA (PMID 28263824)

Effects on cell and tissue processes:
- [Amitriptyline co-treated with Fluoxetine co-treated with Mianserin] results in increased positive regulation of ATP-dependent activity, in Macrophages, Cells, Cultured (PMID 28263824)
- Fluoxetine results in increased positive regulation of ATP-dependent activity, in Macrophages, Cells, Cultured (PMID 28263824)
- Fluoxetine results in increased positive regulation of cell death, in Macrophages, Cells, Cultured (PMID 28263824)
- [Amitriptyline co-treated with Fluoxetine co-treated with Mianserin] results in decreased positive regulation of defense response to bacterium, in Macrophages, Cells, Cultured (PMID 28263824)
- [[Amitriptyline co-treated with Fluoxetine co-treated with Mianserin] results in decreased positive regulation of defense response to bacterium] which results in decreased positive regulation of leukocyte mediated cytotoxicity, in Macrophages, Cells, Cultured (PMID 28263824)
- [[Amitriptyline co-treated with Fluoxetine co-treated with Mianserin] results in decreased positive regulation of defense response to bacterium] which results in decreased positive regulation of phagocytosis, in Macrophages, Cells, Cultured (PMID 28263824)
- Fluoxetine results in decreased positive regulation of defense response to bacterium, in Macrophages, Cells, Cultured (PMID 28263824)
- [Fluoxetine results in decreased positive regulation of defense response to bacterium] which results in decreased positive regulation of leukocyte mediated cytotoxicity, in Macrophages, Cells, Cultured (PMID 28263824)
- [Fluoxetine results in decreased positive regulation of defense response to bacterium] which results in decreased positive regulation of phagocytosis, in Macrophages, Cells, Cultured (PMID 28263824)
- [Amitriptyline co-treated with Fluoxetine co-treated with Mianserin] results in decreased positive regulation of nitric-oxide synthase activity, in Macrophages, Cells, Cultured (PMID 28263824)
- [[Amitriptyline co-treated with Fluoxetine co-treated with Mianserin] results in decreased positive regulation of nitric-oxide synthase activity] which results in decreased abundance of Nitric Oxide, in Macrophages, Cells, Cultured (PMID 28263824)
- Fluoxetine results in decreased positive regulation of nitric-oxide synthase activity, in Macrophages, Cells, Cultured (PMID 28263824)
- [Amitriptyline co-treated with Fluoxetine co-treated with Mianserin] results in decreased positive regulation of reactive oxygen species biosynthetic process, in Macrophages, Cells, Cultured (PMID 28263824)
- Fluoxetine results in decreased positive regulation of reactive oxygen species biosynthetic process, in Macrophages, Cells, Cultured (PMID 28263824)
- [Amitriptyline co-treated with Fluoxetine co-treated with Mianserin] results in decreased positive regulation of response to oxidative stress, in Macrophages, Cells, Cultured (PMID 28263824)
- [[Amitriptyline co-treated with Fluoxetine co-treated with Mianserin] results in decreased positive regulation of response to oxidative stress] which results in decreased abundance of Antioxidants, in Macrophages, Cells, Cultured (PMID 28263824)
- Fluoxetine results in decreased positive regulation of response to oxidative stress, in Macrophages, Cells, Cultured (PMID 28263824)
- [Fluoxetine results in decreased positive regulation of response to oxidative stress] which results in decreased abundance of Antioxidants, in Macrophages, Cells, Cultured (PMID 28263824)
